MNXR110291: R06486

Reaction: dTDP-L-oleandrose + Avermectin A2a aglycone = dTDP + 3 H(+) + Avermectin A2a monosaccharide
Mass and charge balanced.
Compounds:
- dTDP-L-oleandrose (MNXM1082; chebi:29732), C17H28N2O14P2, charge 0, SMILES CO[C@H]1C[C@@H](OP(=O)(O)OP(=O)(O)OC[C@H]2O[C@@H](N3C=C(C)C(=O)NC3=O)C[C@@H]2O)O[C@@H](C)[C@@H]1O
- Avermectin A2a aglycone (MNXM7090; chebi:29529), C35H52O9, charge 0, SMILES CCC(C)[C@H]1O[C@@]2(C[C@@H]3C[C@@H](C/C=C(\C)[C@@H](O)[C@@H](C)/C=C/C=C4\CO[C@@H]5[C@H](OC)C(C)=C[C@@H](C(=O)O3)[C@]45O)O2)C[C@H](O)[C@@H]1C
- dTDP (MNXM152; chebi:58369), C10H13N2O11P2, charge -3, SMILES CC1=CN([C@H]2C[C@H](O)[C@@H](COP(=O)([O-])OP(=O)([O-])[O-])O2)C(=O)NC1=O
- H(+) (MNXM1; mnx:PROTON), H, charge 1, SMILES [H+]
- Avermectin A2a monosaccharide (MNXM7091; chebi:29530), C42H64O12, charge 0, SMILES CCC(C)[C@H]1O[C@@]2(C[C@@H]3C[C@@H](C/C=C(\C)[C@@H](O[C@H]4C[C@H](OC)[C@@H](O)[C@H](C)O4)[C@@H](C)/C=C/C=C4\CO[C@@H]5[C@H](OC)C(C)=C[C@@H](C(=O)O3)[C@]45O)O2)C[C@H](O)[C@@H]1C
EC numbers: 2.4.1.-

The same reaction in each source database:
- KEGG R06486: Avermectin A2a aglycone + dTDP-L-oleandrose <=> Avermectin A2a monosaccharide + dTDP
- ModelSEED rxn04347 (R06486): dTDP-L-oleandrose + Avermectin A2a aglycone = dTDP + Avermectin A2a monosaccharide
